UMP biosynthesis via de novo pathway in Xanthobacter versatilis

Class: Pyrimidine metabolism

Sub-pathway: (S)-dihydroorotate from bicarbonate
Step 2 of 3: Aspartate carbamoyltransferase catalytic subunit, gene pyrB (Xaut_3919), UniProt A7IMA0, EC 2.1.3.2
  carbamoyl phosphate + L-aspartate = N-carbamoyl-L-aspartate + phosphate + H(+) [RHEA:20013]
  Evidence for the pathway: by sequence model

Sub-pathway: orotate from (S)-dihydroorotate (quinone route)
Step 1 of 1: Dihydroorotate dehydrogenase (quinone), gene pyrD (Xaut_0056), UniProt A7IBC2, EC 1.3.5.2
  (S)-dihydroorotate + a quinone = orotate + a quinol [RHEA:30187]
  Cofactors: FMN
  Location: Cell membrane; Peripheral membrane protein
  Function: Catalyzes the conversion of dihydroorotate to orotate with quinone as electron acceptor.
  Evidence for the pathway: by sequence model
